# Ruegeria phage DNA repair exonuclease
KEGG ortholog K27363

Functional classification:
KEGG Orthology (KO) > Not Included in Pathway or Brite > Unclassified: genetic information processing > Viral proteins
